iSBO_1134: genome-scale metabolic model of Shigella boydii Sb227
A model in the BiGG Models knowledgebase.

The model has 2591 reactions, 1908 metabolites and 1133 genes. Metabolites by compartment: cytosol 1056, periplasm 467, extracellular space 385.

Subsystems (reactions, genes):
- Extracellular exchange: 384, 0
- Transport, Inner Membrane: 283, 182
- Transport, Outer Membrane Porin: 271, 5
- Glycerophospholipid Metabolism: 246, 23
- Cofactor and Prosthetic Group Biosynthesis: 217, 171
- Alternate Carbon Metabolism: 142, 118
- Cell Envelope Biosynthesis: 134, 53
- Nucleotide Salvage Pathway: 133, 67
- Inorganic Ion Transport and Metabolism: 114, 67
- Lipopolysaccharide Biosynthesis / Recycling: 57, 44
- Membrane Lipid Metabolism: 46, 13
- Oxidative Phosphorylation: 40, 62
- Murein Recycling: 38, 29
- Arginine and Proline Metabolism: 37, 35
- Transport, Outer Membrane: 28, 14
- Purine and Pyrimidine Biosynthesis: 26, 22
- Unassigned: 22, 27
- tRNA Charging: 22, 23
- Glycolysis/Gluconeogenesis: 21, 30
- Tyrosine, Tryptophan, and Phenylalanine Metabolism: 20, 21
- Transport; Inner Membrane: 19, 1
- Threonine and Lysine Metabolism: 18, 18
- Transport Outer Membrane Porin: 18, 4
- Valine, Leucine, and Isoleucine Metabolism: 16, 15
- Murein Biosynthesis: 15, 8
- Transport: 15, 14
- Citric Acid Cycle: 14, 20
- Cysteine Metabolism: 14, 24
- Methionine Metabolism: 14, 14
- Glycine and Serine Metabolism: 14, 13
- Pentose Phosphate Pathway: 12, 11
- Alanine and Aspartate Metabolism: 10, 12
- Histidine Metabolism: 10, 9
- Reactions with no subsystem: 10, 17
- Pyruvate Metabolism: 9, 18
- Methylglyoxal Metabolism: 9, 8
- Folate Metabolism: 9, 10
- 4 hydroxyphenylacetate catabolism: 9, 8
- Nitrogen Metabolism: 8, 13
- Intracellular demand: 7, 0
- Anaplerotic Reactions: 7, 8
- Exchange: 7, 4
- Lipopolysaccharide Biosynthesis,  Recycling: 6, 3
- Glutamate Metabolism: 5, 7
- Transport Inner Membrane: 5, 2
- Aromatic Acid Breakdown: 5, 9
- Biomass and maintenance functions: 4, 2
- Glyoxylate Metabolism: 4, 4
- penicillin breakdown: 3, 5
- Lysine Metabolism: 2, 2
- Lipopolysaccharide Biosynthesis Recycling: 2, 6
- Alternate Carbon metabolism: 1, 2
- Tryptophan metabolism: 1, 1
- Translation: 1, 1
- Benzoate degradation: 1, 1
- Histidine metabolism: 1, 0
- Transport Outer Membrane: 1, 4
- purine metabolism: 1, 1
- Intracellular source/sink: 1, 0
- Glutamate metabolism: 1, 2
- Tyrosine metabolism: 1, 1

Biomass reaction E. coli biomass objective function (iJO1366) - WT - with 53.95 GAM estimate: 0.000223 10-Formyltetrahydrofolate [cytosol] + 0.000223 2-Demethylmenaquinol 8 [cytosol] + 2.5e-05 [2Fe-2S] iron-sulfur cluster [cytosol] + 0.000248 [4Fe-4S] iron-sulfur cluster [cytosol] + 0.000223 5-Methyltetrahydrofolate [cytosol] + 0.000279 Acetyl-CoA [cytosol] + 0.000223 Adenosylcobalamin [cytosol] + 0.499149 L-Alanine [cytosol] + 0.000223 S-Adenosyl-L-methionine [cytosol] + 0.28742 L-Arginine [cytosol] + 0.234232 L-Asparagine [cytosol] + 0.234232 L-Aspartate [cytosol] + 54.12 ATP [cytosol] + 0.000116 Bis-molybdopterin guanine dinucleotide [cytosol] + 2e-06 Biotin [cytosol] + 0.004952 Calcium [cytosol] + 0.000223 Chorismate [cytosol] + 0.004952 Chloride [cytosol] + 0.002944 Cardiolipin (tetrahexadecanoyl, n-C16:0) [periplasm] + 0.00229 Cardiolipin (tetrahexadec-9-enoyl, n-C16:1) [periplasm] + 0.00118 Cardiolipin (tetraoctadec-11-enoyl, n-C18:1) [periplasm] + 0.000168 Coenzyme A [cytosol] + 2.4e-05 Co2+ [cytosol] + 0.008151 Core oligosaccharide lipid A [extracellular space] + 0.129799 CTP [cytosol] + 0.000674 Copper [cytosol] + 0.088988 L-Cysteine [cytosol] + 0.024805 DATP [cytosol] + 0.025612 DCTP [cytosol] + 0.025612 DGTP [cytosol] + 0.024805 DTTP [cytosol] + 0.000223 Enterochelin [cytosol] + 0.000223 Flavin adenine dinucleotide oxidized [cytosol] + 0.006388 Fe2+ [cytosol] + 0.007428 Iron (Fe3+) [cytosol] + 0.255712 L-Glutamine [cytosol] + 0.255712 L-Glutamate [cytosol] + 0.595297 Glycine [cytosol] + 0.154187 Glycogen [cytosol] + 0.000223 Reduced glutathione [cytosol] + 0.209121 GTP [cytosol] + 48.7529 H2O [cytosol] + 0.000223 Heme O [cytosol] + 0.092056 L-Histidine [cytosol] + 0.282306 L-Isoleucine [cytosol] + 0.18569 Potassium [cytosol] + 0.437778 L-Leucine [cytosol] + 3e-06 Lipoate (protein bound) [cytosol] + 0.333448 L-Lysine [cytosol] + 3.1e-05 Malonyl CoA [cytosol] + 0.149336 L-Methionine [cytosol] + 0.008253 Magnesium [cytosol] + 0.000223 5,10-Methylenetetrahydrofolate [cytosol] + 0.000658 Manganese [cytosol] + 7e-06 Molybdate [cytosol] + 7e-06 Molybdopterin cytosine dinucleotide [cytosol] + 7e-06 Molybdopterin guanine dinucleotide [cytosol] + 0.000223 Menaquinol 8 [cytosol] + 0.001345 Two linked disacharide tripeptide murein units (uncrosslinked, middle of chain) [periplasm] + 0.000605 Two disacharide linked murein units, tripeptide crosslinked tetrapeptide (A2pm->D-ala) (middle of chain) [periplasm] + 0.005381 Two linked disacharide tetrapeptide murein units (uncrosslinked, middle of chain) [periplasm] + 0.005448 Two disacharide linked murein units, tetrapeptide corsslinked tetrapeptide (A2pm->D-ala) (middle of chain) [periplasm] + 0.000673 Three disacharide linked murein units (tetrapeptide crosslinked tetrapeptide (A2pm->D-ala) & tetrapeptide corsslinked tetrapeptide (A2pm->D-ala)) (middle of chain) [periplasm] + 0.001787 Nicotinamide adenine dinucleotide [cytosol] + 4.5e-05 Nicotinamide adenine dinucleotide - reduced [cytosol] + 0.000112 Nicotinamide adenine dinucleotide phosphate [cytosol] + 0.000335 Nicotinamide adenine dinucleotide phosphate - reduced [cytosol] + 0.012379 Ammonium [cytosol] + 0.000307 Nickel [cytosol] + 0.012366 Phosphatidylethanolamine (dihexadecanoyl, n-C16:0) [cytosol] + 0.031798 Phosphatidylethanolamine (dihexadecanoyl, n-C16:0) [periplasm] + 0.009618 Phosphatidylethanolamine (dihexadec-9enoyl, n-C16:1) [cytosol] + 0.024732 Phosphatidylethanolamine (dihexadec-9enoyl, n-C16:1) [periplasm] + 0.004957 Phosphatidylethanolamine (dioctadec-11-enoyl, n-C18:1) [cytosol] + 0.012747 Phosphatidylethanolamine (dioctadec-11-enoyl, n-C18:1) [periplasm] + 0.005707 Phosphatidylglycerol (dihexadecanoyl, n-C16:0) [cytosol] + 0.004892 Phosphatidylglycerol (dihexadecanoyl, n-C16:0) [periplasm] + 0.004439 Phosphatidylglycerol (dihexadec-9-enoyl, n-C16:1) [cytosol] + 0.003805 Phosphatidylglycerol (dihexadec-9-enoyl, n-C16:1) [periplasm] + 0.002288 Phosphatidylglycerol (dioctadec-11-enoyl, n-C18:1) [cytosol] + 0.001961 Phosphatidylglycerol (dioctadec-11-enoyl, n-C18:1) [periplasm] + 0.180021 L-Phenylalanine [cytosol] + 0.000223 Protoheme [cytosol] + 0.214798 L-Proline [cytosol] + 0.03327 Putrescine [cytosol] + 0.000223 Pyridoxal 5'-phosphate [cytosol] + 0.000223 Ubiquinol-8 [cytosol] + 0.000223 Riboflavin [cytosol] + 0.209684 L-Serine [cytosol] + 0.000223 Siroheme [cytosol] + 0.004126 Sulfate [cytosol] + 0.006744 Spermidine [cytosol] + 9.8e-05 Succinyl-CoA [cytosol] + 0.000223 5,6,7,8-Tetrahydrofolate [cytosol] + 0.000223 Thiamine diphosphate [cytosol] + 0.246506 L-Threonine [cytosol] + 0.055234 L-Tryptophan [cytosol] + 0.133993 L-Tyrosine [cytosol] + 5.5e-05 Undecaprenyl diphosphate [cytosol] + 0.140101 UTP [cytosol] + 0.411184 L-Valine [cytosol] + 0.000324 Zinc [cytosol] => 53.95 ADP [cytosol] + 53.95 H+ [cytosol] + 53.9459 Phosphate [cytosol] + 0.749831 Diphosphate [cytosol]

Biomass reaction E. coli biomass objective function (iJO1366) - core - with 53.95 GAM estimate: 0.000223 10-Formyltetrahydrofolate [cytosol] + 2.6e-05 [2Fe-2S] iron-sulfur cluster [cytosol] + 0.000223 2-Octaprenyl-6-hydroxyphenol [cytosol] + 0.00026 [4Fe-4S] iron-sulfur cluster [cytosol] + 0.513689 L-Alanine [cytosol] + 0.000223 S-Adenosyl-L-methionine [cytosol] + 0.295792 L-Arginine [cytosol] + 0.241055 L-Asparagine [cytosol] + 0.241055 L-Aspartate [cytosol] + 54.1248 ATP [cytosol] + 0.000122 Bis-molybdopterin guanine dinucleotide [cytosol] + 2e-06 Biotin [cytosol] + 0.005205 Calcium [cytosol] + 0.005205 Chloride [cytosol] + 0.000576 Coenzyme A [cytosol] + 2.5e-05 Co2+ [cytosol] + 0.133508 CTP [cytosol] + 0.000709 Copper [cytosol] + 0.09158 L-Cysteine [cytosol] + 0.026166 DATP [cytosol] + 0.027017 DCTP [cytosol] + 0.027017 DGTP [cytosol] + 0.026166 DTTP [cytosol] + 0.000223 Flavin adenine dinucleotide oxidized [cytosol] + 0.006715 Fe2+ [cytosol] + 0.007808 Iron (Fe3+) [cytosol] + 0.26316 L-Glutamine [cytosol] + 0.26316 L-Glutamate [cytosol] + 0.612638 Glycine [cytosol] + 0.215096 GTP [cytosol] + 48.6015 H2O [cytosol] + 0.094738 L-Histidine [cytosol] + 0.290529 L-Isoleucine [cytosol] + 0.195193 Potassium [cytosol] + 0.019456 KDO(2)-lipid IV(A) [extracellular space] + 0.450531 L-Leucine [cytosol] + 0.343161 L-Lysine [cytosol] + 0.153686 L-Methionine [cytosol] + 0.008675 Magnesium [cytosol] + 0.000223 5,10-Methylenetetrahydrofolate [cytosol] + 0.000691 Manganese [cytosol] + 7e-06 Molybdate [cytosol] + 0.013894 Two disacharide linked murein units, pentapeptide crosslinked tetrapeptide (A2pm->D-ala) (middle of chain) [periplasm] + 0.001831 Nicotinamide adenine dinucleotide [cytosol] + 0.000447 Nicotinamide adenine dinucleotide phosphate [cytosol] + 0.013013 Ammonium [cytosol] + 0.000323 Nickel [cytosol] + 0.017868 Phosphatidylethanolamine (dihexadecanoyl, n-C16:0) [cytosol] + 0.045946 Phosphatidylethanolamine (dihexadecanoyl, n-C16:0) [periplasm] + 0.054154 Phosphatidylethanolamine (dihexadec-9enoyl, n-C16:1) [cytosol] + 0.02106 Phosphatidylethanolamine (dihexadec-9enoyl, n-C16:1) [periplasm] + 0.185265 L-Phenylalanine [cytosol] + 0.000223 Protoheme [cytosol] + 0.221055 L-Proline [cytosol] + 0.000223 Pyridoxal 5'-phosphate [cytosol] + 0.000223 Riboflavin [cytosol] + 0.215792 L-Serine [cytosol] + 0.000223 Siroheme [cytosol] + 0.004338 Sulfate [cytosol] + 0.000223 5,6,7,8-Tetrahydrofolate [cytosol] + 0.000223 Thiamine diphosphate [cytosol] + 0.253687 L-Threonine [cytosol] + 0.056843 L-Tryptophan [cytosol] + 0.137896 L-Tyrosine [cytosol] + 5.5e-05 Undecaprenyl diphosphate [cytosol] + 0.144104 UTP [cytosol] + 0.423162 L-Valine [cytosol] + 0.000341 Zinc [cytosol] => 53.95 ADP [cytosol] + 53.95 H+ [cytosol] + 53.9457 Phosphate [cytosol] + 0.773903 Diphosphate [cytosol]